Insecticide Biosynthesis (MetaCyc pathway class)

ModelSEED biochemistry holds 10 reactions in this class.

Broader classes: Secondary Metabolite Biosynthesis

Reactions placed directly in the class:
11 NADPH + 22 H+ + 9 Malonyl-CoA => 5 H2O + 11 NADP + 11 CoA + 11 CO2 + (3E,5E,7E,10R,12R,13E,16R,17R,18S,22S)-22-ethyl-10,12,16,18-tetrahydroxy-17-methyl-1-oxacyclodocosa-3,5,7,13-tetraen-2-one
  spinosyn cyclic macrolactone synthase, rxn40913
FAD + (3E,5E,7E,10R,12R,13E,16R,17R,18S,22S)-22-ethyl-10,12,16,18-tetrahydroxy-17-methyl-1-oxacyclodocosa-3,5,7,13-tetraen-2-one <=> FADH2 + (3E,5E,7E,10R,12R,13E,17R,18S,22S)-22-ethyl-10,12,18-trihydroxy-17-methyl-1-oxacyclodocosa-3,5,7,13-tetraene-2,16-dione
  unnamed reaction, rxn43342
(3E,5E,7E,10R,12R,13E,17R,18S,22S)-22-ethyl-10,12,18-trihydroxy-17-methyl-1-oxacyclodocosa-3,5,7,13-tetraene-2,16-dione => H2O + (3E,5E,7E,10R,12Z,14E,17R,18S,22S)-22-ethyl-10,18-dihydroxy-17-methyl-1-oxacyclodocosa-3,5,7,12,14-pentaene-2,16-dione
  unnamed reaction, rxn45600
(3E,5E,7E,10R,12Z,14E,17R,18S,22S)-22-ethyl-10,18-dihydroxy-17-methyl-1-oxacyclodocosa-3,5,7,12,14-pentaene-2,16-dione => (2R,3aS,5aS,10S,14S,15R,18aS,18bR)-10-ethyl-2,14-dihydroxy-15-methyl-1H,2H,3H,3aH,5aH,8H,10H,11H,12H,13H,14H,15H,16H,18aH,18bH-indeno[5,4-e]oxacyclopentadecane-8,16-dione
  unnamed reaction, rxn47603
dTDP-rhamnose + (2R,3aS,5aS,10S,14S,15R,18aS,18bR)-10-ethyl-2,14-dihydroxy-15-methyl-1H,2H,3H,3aH,5aH,8H,10H,11H,12H,13H,14H,15H,16H,18aH,18bH-indeno[5,4-e]oxacyclopentadecane-8,16-dione <=> H+ + dTDP + (2R,3aS,5aS,10S,14S,15R,18aS,18bR)-10-ethyl-14-hydroxy-15-methyl-2-{[(3R,4R,5R,6S)-3,4,5-trihydroxy-6-methyloxan-2-yl]oxy}-1H,2H,3H,3aH,5aH,8H,10H,11H,12H,13H,14H,15H,16H,18aH,18bH-indeno[5,4-e]oxacyclopentadecane-8,16-dione
  unnamed reaction, rxn41766; dG'0 -4.0 +/- 0.7 kcal/mol (eQuilibrator)
(2R,3aS,5aS,10S,14S,15R,18aS,18bR)-10-ethyl-14-hydroxy-15-methyl-2-{[(3R,4R,5R,6S)-3,4,5-trihydroxy-6-methyloxan-2-yl]oxy}-1H,2H,3H,3aH,5aH,8H,10H,11H,12H,13H,14H,15H,16H,18aH,18bH-indeno[5,4-e]oxacyclopentadecane-8,16-dione => (2R,3aS,5aR,5bS,9S,13S,14R,16aS,16bR)-9-ethyl-13-hydroxy-14-methyl-2-{[(3R,4R,5R,6S)-3,4,5-trihydroxy-6-methyloxan-2-yl]oxy}-1H,2H,3H,3aH,5aH,5bH,6H,7H,9H,10H,11H,12H,13H,14H,15H,16aH,16bH-as-indaceno[3,2-d]oxacyclododecane-7,15-dione
  spinosyn rhamnosyl tetracyclic macrolactone synthase, rxn43795
S-Adenosyl-L-methionine + (2R,3aS,5aR,5bS,9S,13S,14R,16aS,16bR)-9-ethyl-13-hydroxy-14-methyl-2-{[(3R,4R,5R,6S)-3,4,5-trihydroxy-6-methyloxan-2-yl]oxy}-1H,2H,3H,3aH,5aH,5bH,6H,7H,9H,10H,11H,12H,13H,14H,15H,16aH,16bH-as-indaceno[3,2-d]oxacyclododecane-7,15-dione <=> S-Adenosyl-homocysteine + H+ + (2R,3aS,5aR,5bS,9S,13S,14R,16aS,16bR)-2- {[(3R,4R,5R,6S)-4,5-dihydroxy-3-methoxy-6-methyloxan-2-yl]oxy}-9-ethyl-13-hydroxy-14-methyl-1H,2H,3H,3aH,5aH,5bH,6H,7H,9H,10H,11H,12H,13H,14H,15H,16aH,16bH-as-indaceno[3,2-d]oxacyclododecane-7,15-dione
  spinosyn 2'-O-methyltransferase, rxn41561
S-Adenosyl-L-methionine + (2R,3aS,5aR,5bS,9S,13S,14R,16aS,16bR)-2- {[(3R,4R,5R,6S)-4,5-dihydroxy-3-methoxy-6-methyloxan-2-yl]oxy}-9-ethyl-13-hydroxy-14-methyl-1H,2H,3H,3aH,5aH,5bH,6H,7H,9H,10H,11H,12H,13H,14H,15H,16aH,16bH-as-indaceno[3,2-d]oxacyclododecane-7,15-dione <=> S-Adenosyl-homocysteine + H+ + (2R,3aS,5aR,5bS,9S,13S,14R,16aS,16bR)-9-ethyl-13-hydroxy-2-{[(3R,4R,5S,6S)-5-hydroxy-3,4-dimethoxy-6-methyloxan-2-yl]oxy}-14-methyl-1H,2H,3H,3aH,5aH,5bH,6H,7H,9H,10H,11H,12H,13H,14H,15H,16aH,16bH-as-indaceno[3,2-d]oxacyclododecane-7,15-dione
  spinosyn 3'-O-methyltransferase, rxn42896
S-Adenosyl-L-methionine + (2R,3aS,5aR,5bS,9S,13S,14R,16aS,16bR)-9-ethyl-13-hydroxy-2-{[(3R,4R,5S,6S)-5-hydroxy-3,4-dimethoxy-6-methyloxan-2-yl]oxy}-14-methyl-1H,2H,3H,3aH,5aH,5bH,6H,7H,9H,10H,11H,12H,13H,14H,15H,16aH,16bH-as-indaceno[3,2-d]oxacyclododecane-7,15-dione <=> S-Adenosyl-homocysteine + H+ + (2R,3aS,5aR,5bS,9S,13S,14R,16aS,16bR)-9-ethyl-13-hydroxy-14-methyl-2-{[(3R,4R,5S,6S)-3,4,5-trimethoxy-6-methyloxan-2-yl]oxy}-1H,2H,3H,3aH,5aH,5bH,6H,7H,9H,10H,11H,12H,13H,14H,15H,16aH,16bH-as-indaceno[3,2-d]oxacyclododecane-7,15-dione
  spinosyn 4'-O-methyltransferase, rxn40570
dTDP-D-forosamine + (2R,3aS,5aR,5bS,9S,13S,14R,16aS,16bR)-9-ethyl-13-hydroxy-14-methyl-2-{[(3R,4R,5S,6S)-3,4,5-trimethoxy-6-methyloxan-2-yl]oxy}-1H,2H,3H,3aH,5aH,5bH,6H,7H,9H,10H,11H,12H,13H,14H,15H,16aH,16bH-as-indaceno[3,2-d]oxacyclododecane-7,15-dione <=> H+ + dTDP + Spinosyn A
  unnamed reaction, rxn47377; dG'0 -4.8 +/- 0.7 kcal/mol (eQuilibrator)